3-[(2Z,5R)-5-hydroxy-7-oxabicyclo[4.1.0]heptan-2-ylidene]-2-oxopropanoate (cpd33444) in ModelSEED biochemistry

formula C9H9O5, charge -1, mass 197.167; SMILES O=C([O-])C(=O)/C=C1/CC[C@@H](O)[C@@H]2O[C@H]12; InChIKey AWPQUULTGMQXTH-JVJIYNLFSA-M

MetaCyc CPD-17552

Formed in:
- 3-[(2E,5R)-5-hydroxy-7-oxabicyclo[4.1.0]heptan-2-ylidene]-2-oxopropanoate <=> 3-[(2Z,5R)-5-hydroxy-7-oxabicyclo[4.1.0]heptan-2-ylidene]-2-oxopropanoate (rxn42793, EC 5.3.3.19)
- NAD-P-OR-NOP + 3-[(2S,5R)-5-hydroxy-7-oxabicyclo[4.1.0]heptan-2-yl]-2-oxopropanoate <=> H+ + NADH-P-OR-NOP + 3-[(2Z,5R)-5-hydroxy-7-oxabicyclo[4.1.0]heptan-2-ylidene]-2-oxopropanoate (rxn47174)